# propan-2-ol
Type: small molecule
Organism: Homo sapiens
Identifier: CHEBI:17824

Targets:
- propan-2-ol (small molecule) up-regulates the activity of TLCD3B by binding. PMID 30010626